Pathway: GMP biosynthesis
Organism: Coxiella burnetii (strain RSA 493 / Nine Mile phase I)

Class: Purine metabolism

Sub-pathway: GMP from XMP (L-Gln route)
Step 1 of 1: GMP synthase [glutamine-hydrolyzing], gene guaA (CBU_1341), UniProt Q83BZ6, EC 6.3.5.2
  XMP + L-glutamine + ATP + H2O = GMP + L-glutamate + AMP + diphosphate + 2 H(+) [RHEA:11680]
  Function: Catalyzes the synthesis of GMP from XMP.
  Evidence for the pathway: by sequence model
